EC 1.14.14.142: 8-dimethylallylnaringenin 2'-hydroxylase (BRENDA)
Synonyms: 8-dimethylallylnaringenin 2'-hydroxylase, 8-DMAN 2'-hydroxylase, EC 1.14.13.103
MetaCyc pathways: sophoraflavanone G biosynthesis

Protein:
- Sophora flavescens [Yamamoto 2001, Zhao 2003]

Natural substrates and products:
- 8-dimethylallylnaringenin + [reduced NADPH-hemoprotein reductase] + O2 -> leachianone G + [oxidized NADPH-hemoprotein reductase] + H2O (the enzyme is crucial for lavandulylated flavanone formation, the enzyme catalyzes the 2'-hydroxylation of 8-DMAN, which is then formed to sophoraflavanone G, pathway overview); Sophora flavescens [Yamamoto 2001, Zhao 2003]

Substrates and products:
- the enzyme is a cytochrome P450 monooxygenase; Sophora flavescens [Yamamoto 2001]
- (-)-(2S)-8-dimethylallylnaringenin + [oxidized NADPH-hemoprotein reductase] + H2O -> leachianone G + [oxidized NADPH-hemoprotein reductase] + H2O (i.e. sophoraflavanone B, the enzyme catalyzes the 2'-hydroxylation of 8-DMAN and is O2-dependent); Sophora flavescens [Yamamoto 2001]
- 8-dimethylallylnaringenin + [reduced NADPH-hemoprotein reductase] + O2 -> leachianone G + [oxidized NADPH-hemoprotein reductase] + H2O; Sophora flavescens [Zhao 2003]

Cofactors:
- the enzyme is a cytochrome P450 monooxygenase; Sophora flavescens [Yamamoto 2001, Zhao 2003]

Inhibitors (-):
- no or poor inhibition by ancymidol and KCN; Sophora flavescens [Yamamoto 2001]
- carbon monoxide; Sophora flavescens [Yamamoto 2001]
- cytochrome c (70% inhibition at 10 mM); Sophora flavescens [Yamamoto 2001]
- Metyrapone (34% inhibition at 1 mM); Sophora flavescens [Yamamoto 2001]
- miconazole (36% inhibition at 1 mM); Sophora flavescens [Yamamoto 2001]
- tropolon (30% inhibition at 1 mM); Sophora flavescens [Yamamoto 2001]

KM:
- 0.055 mM for 8-dimethylallylnaringenin; Sophora flavescens [Yamamoto 2001]

Localisation:
- subcellular localization of the enzymes involved in the biosynthetic route from naringenin to sophoraflavanone G, overview; Sophora flavescens [Zhao 2003]
- endoplasmic reticulum; Sophora flavescens [Zhao 2003]
- membrane (the enzyme is tightly bound to the membrane); Sophora flavescens [Yamamoto 2001]

Source tissue:
- cell culture; Sophora flavescens [Yamamoto 2001]
- cell suspension culture; Sophora flavescens [Zhao 2003]

pH optimum:
- 8.5; Sophora flavescens [Yamamoto 2001]

Temperature optimum:
- 30 °C (assay at); Sophora flavescens [Yamamoto 2001]

Purification:
- native enzyme partially by microsome preparation; Sophora flavescens [Zhao 2003]

Names used:
- 8-dimethylallylnaringenin 2'-hydroxylase; Sophora flavescens [Zhao 2003]
- 8-DMAN 2'-hydroxylase; Sophora flavescens [Yamamoto 2001]

References:
[Yamamoto 2001] Yamamoto, H.; Yatou, A.; Inoue, K. 8-dimethylallylnaringenin 2'-hydroxylase, the crucial cytochrome P450 mono-oxygenase for lavandulylated flavanone formation in Sophora flavescens cultured cells (2001), Phytochemistry, 58, 671-676.
[Zhao 2003] Zhao, P.; Inoue, K.; Kouno, I.; Yamamoto, H. Characterization of leachianone G 2''-dimethylallyltransferase, a novel prenyl side-chain elongation enzyme for the formation of the lavandulyl group of sophoraflavanone G in Sophora flavescens Ait. cell suspension cultures (2003), Plant Physiol., 133, 1306-1313.